Pathway figure: The main chain path of pheromone response pathway (b) the assembly paths detected by Scott et al
Paper: Pathway Detection from Protein Interaction Networks and Gene Expression Data Using Color-Coding Methods and A∗ Search Algorithms. Cheng-Yu Yeh, et al. ScientificWorldJournal. 2012;2012:315797. PMC3346698, F5
Possible Homo sapiens genes, matched automatically to the figure's text: CDC42, FAR1, ACO1

Caption: (a) The main chain path of pheromone response pathway (b) the assembly paths detected by Scott et al. method (c) the assembly paths detected by our method.
